Pathway figure: Proposed profibrotic collaboration between mesothelial cells and fibroblasts in peritoneal fibrosis
Paper: LPA1-induced cytoskeleton reorganization drives fibrosis through CTGF-dependent fibroblast proliferation. Norihiko Sakai, et al. FASEB J. 2013 May;27(5):1830-1846. PMC3633809, F12
Candidate Homo sapiens genes, from OCR of the figure and alias matching: ACTG1, ACTC1, LPA, ACTG2, ACTB, ACTA2, ACTA1

Caption: Proposed profibrotic collaboration between mesothelial cells and fibroblasts in peritoneal fibrosis. LPA-LPA1signaling drives mesothelial cell CTGF expression through a Gα12/13-RhoA-ROCK-MRTF-SRF pathway, and this mesothelial CTGF, in turn, drives fibroblast proliferation.
